Curated chemical-gene interactions, Comparative Toxicogenomics Database
Organism: organism not stated

The compound results in decreased secretion of protein:
- IL2, IL6 (PMID 16339532)

Interactions in context:
- the compound inhibits the reaction [cupric chloride affects the localization of ATP7A protein] (PMID 20566629)
- the compound inhibits the reaction [cupric chloride affects the localization of ATP7B protein] (PMID 20566629)
- the compound promotes the reaction [CYP2E1 protein affects the oxidation of Acetaminophen] (PMID 20404090)
- Acetylcysteine inhibits the reaction [[cupric chloride co-treated with the compound] results in decreased activity of GLRX protein] (PMID 20566629)
- [cupric chloride co-treated with the compound] results in decreased activity of GLRX protein (PMID 20566629)
- IL2 protein results in decreased susceptibility to the compound (PMID 16339532)

Effects on cell and tissue processes:
- the compound inhibits the reaction [Vitamin K 3 results in increased apoptotic process], in Embryonic Structures, Cells, Cultured (PMID 11796208)
- the compound promotes the reaction [FASLG protein results in increased apoptotic process], in Lymphocytes, Cells, Cultured (PMID 16545690)
- [the compound results in decreased abundance of Glutathione] promotes the reaction [8-isoprostaglandin E2 results in increased cell death], in Oligodendroglia (PMID 15223069)
- Acetylcysteine inhibits the reaction [the compound results in decreased cell population proliferation], in T-Lymphocytes (PMID 16339532)
- Acetylcysteine inhibits the reaction [[the compound results in decreased cell population proliferation] which results in decreased abundance of Cysteine], in T-Lymphocytes (PMID 16339532)
- the compound results in decreased cell population proliferation, in Lymphocytes, Cells, Cultured (PMID 3595735)
- the compound results in decreased cell population proliferation, in T-Lymphocytes (PMID 16339532)
- [the compound results in decreased cell population proliferation] which results in decreased abundance of Cysteine, in T-Lymphocytes (PMID 16339532)
- Cysteine inhibits the reaction [the compound results in decreased cell population proliferation], in T-Lymphocytes (PMID 16339532)
- Cysteine inhibits the reaction [[the compound results in decreased cell population proliferation] which results in decreased abundance of Cysteine], in T-Lymphocytes (PMID 16339532)
- IL2 protein inhibits the reaction [the compound results in decreased cell population proliferation], in T-Lymphocytes (PMID 16339532)
- Mercaptoethanol inhibits the reaction [the compound results in decreased cell population proliferation], in T-Lymphocytes (PMID 16339532)
- the compound promotes the reaction [Doxorubicin results in increased positive regulation of cell size], in Myocytes, Cardiac, Cells, Cultured (PMID 11861821)
- the compound promotes the reaction [Hydrogen Peroxide results in increased positive regulation of cell size], in Myocytes, Cardiac, Cells, Cultured (PMID 11861821)
- the compound promotes the reaction [Doxorubicin results in increased regulation of cell size], in Myocytes, Cardiac, Cells, Cultured (PMID 11861821)
- the compound promotes the reaction [Hydrogen Peroxide results in increased regulation of cell size], in Myocytes, Cardiac, Cells, Cultured (PMID 11861821)

Compound: Buthionine Sulfoximine (MeSH D019328)
